SCFPROM-1 function in the control of meiotic entry
Initiation of Meiotic Development Is Controlled by Three Post-transcriptional Pathways in Caenorhabditis elegans. Ariz Mohammad, et al. Genetics. 2018 Aug;209(4):1197-1224. PMC6063227, Figure 11

SCFPROM-1 function in the control of meiotic entry. (A) Model for SCFPROM-1 functioning independently in the downregulation of mitotic cell cycle protein accumulation (CYE-1) and the promotion of homolog pairing through activation of CHK-2, via degradation of a proposed inhibitor of CHK-2, protein X. (B) Model showing downregulation of CYE-1 (green rectangle) levels through dual regulation by SCFPROM-1 (proteolysis) and GLD-1 (translational repression); loss of CYE-1 by translational repression is slow, whereas CYE-1 protein degradation is rapid. Protein Y (blue rectangle) is a proposed translational target of GLD-1; in gld-1(-) SCFPROM-1 loss of function, the combination of ectopic protein Y and ectopic mitotic cell cycle proteins (e.g., CYE-1) results in continuous mitotic cell cycling. (C) SCFPROM-1 acts in parallel to the GLD-1 pathway and the GLD-2 pathway, downstream of GLP-1 signaling, to promote meiotic entry and inhibit mitotic cell cycling and the stem cell fate. DTC, DT cell.

Candidate Caenorhabditis elegans genes, from OCR of the figure and alias matching: cye-1, chk-2, gld-1, nos-3, gld-3, gld-2, glp-1
